MNXR164759: very-long-chain 3-oxoacyl-CoA reductase

Reaction: H(+) + NADPH + 3-oxohexatriacontanoyl-CoA = NADP(+) + (3R)-3-hydroxyhexatriacontanoyl-CoA
Mass and charge balanced.
Compounds:
- H(+) (MNXM1; mnx:PROTON), H, charge 1, SMILES [H+]
- NADPH (MNXM738702; chebi:57783), C21H26N7O17P3, charge -4, SMILES NC(=O)C1=CN([C@@H]2O[C@H](COP(=O)([O-])OP(=O)([O-])OC[C@H]3O[C@@H](N4C=NC5=C4N=CN=C5N)[C@H](OP(=O)([O-])[O-])[C@@H]3O)[C@@H](O)[C@H]2O)C=CC1
- 3-oxohexatriacontanoyl-CoA (MNXM819344; metacycM:CPD-22021), C57H100N7O18P3S, charge -4, SMILES CCCCCCCCCCCCCCCCCCCCCCCCCCCCCCCCCC(=O)CC(=O)SCCNC(=O)CCNC(=O)[C@H](O)C(C)(C)COP(=O)([O-])OP(=O)([O-])OC[C@H]1O[C@@H](N2C=NC3=C2N=CN=C3N)[C@H](O)[C@@H]1OP(=O)([O-])[O-]
- NADP(+) (MNXM5; chebi:58349), C21H25N7O17P3, charge -3, SMILES NC(=O)C1=CC=C[N+]([C@@H]2O[C@H](COP(=O)([O-])OP(=O)([O-])OC[C@H]3O[C@@H](N4C=NC5=C4N=CN=C5N)[C@H](OP(=O)([O-])[O-])[C@@H]3O)[C@@H](O)[C@H]2O)=C1
- (3R)-3-hydroxyhexatriacontanoyl-CoA (MNXM819345; metacycM:CPD-22022), C57H102N7O18P3S, charge -4, SMILES CCCCCCCCCCCCCCCCCCCCCCCCCCCCCCCCC[C@@H](O)CC(=O)SCCNC(=O)CCNC(=O)[C@H](O)C(C)(C)COP(=O)([O-])OP(=O)([O-])OC[C@H]1O[C@@H](N2C=NC3=C2N=CN=C3N)[C@H](O)[C@@H]1OP(=O)([O-])[O-]
EC numbers: 1.1.1.330 (very-long-chain 3-oxoacyl-CoA reductase)

The same reaction in each source database:
- MetaCyc RXN-20349: (3R)-3-hydroxyhexatriacontanoyl-CoA + NADP+ <= 3-oxohexatriacontanoyl-CoA + NADPH + H+
